Automatic matches of the figure's words to Homo sapiens gene names (unchecked): CAMSAP2, AKT1, AKT2, AKT3, PIK3CA, PIK3CB, PIK3CD, PIK3CG, PIK3R3, PIK3R4, PIK3R5, PIK3R6, PIK3R1, PIK3R2

Caption: Schematic representation of the molecular mechanism by which miR-145-5p contributes to cisplatin resistance in lung cancer. The downregulation of miR-145-5p in lung cancer cells leads to increased CAMSAP2 expression, which suppresses cisplatin-induced apoptosis by the PI3K/AKT pathway and promotes the development of cisplatin resistance
Paper: miR-145-5p/CAMSAP2 axis modulates cisplatin sensitivity in non-small cell lung cancer. Natsaranyatron Singharajkomron, et al. Cancer Cell Int. 2026;26(NA). PMC12947402, F7
Pathway figure: Molecular mechanism by which miR-145-5p contributes to cisplatin resistance in lung cancer
